CRIM1 (Homo sapiens): relations recorded in Comparative Toxicogenomics Database
Gene-to-gene relations here were derived automatically, often by joining two papers through a shared chemical. They need not mean that one gene acts on the other.

CRIM1 has its expression controlled by EGF [PMID 24758408]; NOG [PMID 27188386].
CRIM1 is affected by 17beta-estradiol [PMID 20068009, 24758408, 32145629]; 2,3,7,8-tetrachlorodibenzodioxine [PMID 21570461, 22298810, 32109520]; 4,4'-sulfonyldiphenol [PMID 31601247]; 5-fluorouracil [PMID 15352031, 16510598]; Arsenic [PMID 24675094]; Arsenic Trioxide [PMID 15725085, 15761015, 24356939, 25424538]; Copper [PMID 24690739]; Resveratrol [PMID 26667767]; S-(1,2-dichlorovinyl)-L-cysteine [PMID 35811015]; afimoxifene [PMID 21233418]; aflatoxin B1 [PMID 27153756, 30157460]; all-trans-retinoic acid [PMID 21934132]; aristolochic acid A [PMID 33212167]; beauvericin [PMID 31100301]; benzo[a]pyrene [PMID 15034205, 19770486, 20106945, 21632981, 27901495]; benzo[a]pyrene diol epoxide I [PMID 19150397]; benzo[e]pyrene [PMID 30157460]; caffeine [PMID 35688186]; carbamazepine [PMID 25979313]; cinnamaldehyde [PMID 19524605]; cisplatin [PMID 27392435]; cobalt dichloride [PMID 19320972, 22079246]; copper(II) sulfate [PMID 19549813]; cyclosporin A [PMID 19770486, 27989131]; diazinon [PMID 24356939].
CRIM1 is affected by dichloroacetic acid [PMID 33405312]; diethylstilbestrol [PMID 36621641]; disulfiram [PMID 24690739]; diuron [PMID 25152437, 35967413]; dorsomorphin [PMID 27188386]; enniatin [PMID 31100301]; estrogen [PMID 21233418]; graphene oxide [PMID 33219560, 33219575]; hexachlorocyclohexane [PMID 24356939]; irinotecan [PMID 18927307]; ivermectin [PMID 32959892]; lipopolysaccharide [PMID 26667767, 35811015]; mercury dibromide [PMID 26272509, 27188386]; methapyrilene [PMID 30157460]; methylmercury chloride [PMID 26272509, 28001369]; nickel sulfate [PMID 16780908]; paracetamol [PMID 21420995, 33387578]; phenylmercury acetate [PMID 26272509, 27188386]; prednisolone [PMID 24356939]; rotenone [PMID 33512557]; succimer [PMID 26378955]; sunitinib [PMID 31533062]; temozolomide [PMID 31758290]; testosterone [PMID 33359661]; testosterone enanthate [PMID 17440010].
CRIM1 is affected by titanium dioxide [PMID 19695317]; trichostatin A [PMID 24935251, 26272509, 27188386]; urethane [PMID 28818685]; valproic acid [PMID 23179753, 25979313, 26272509, 27188386, 28001369, 29154799]; vorinostat [PMID 27188386].